Caption: β-amyloid signals through microglial MAC1 receptor and PI3K to PHOX. Microglia exposed to Aβ exhibit a respiratory burst leading to the release of superoxide anion (O2-). Release of superoxide is mediated in part through the Aβ cell surface receptor MAC1. Aβ engagement of MAC1 receptor leads to the initiation of complex signaling events mediated by PI3K activation and PIP3 production, which leads to AKT phosphorylation and activation of PDK. Activation of these signaling cascades is linked to the activation of PHOX. PHOX plays an essential role in innate immunity by catalyzing the formation of superoxide. PHOX consists of two integral membrane proteins, p22phox and gp91phox, which together form a heterodimeric flavoprotein known as cytochrome b558. In addition, there are four cytosolic components p47phox, p67phox, p40phox, and the small G-protein Rac. As an important component for PHOX activation, the GDP/GTP exchange on Rac-1 is reported to be a point of possible PI3K intervention. PIP3 is reported to bind to p47phox and p40phox, and mediates their phosphorylation[]; PI3K signaling pathway may also sometimes be involved in PKC activation, thus play an important role in the phosphorylation of p47phox. The cytosolic components then translocate to the membrane where they form a complex with cytochrome b558. The oxidase complex then initiates electron flow and generation of superoxide through the NADPH-derived electron reduction by the flavocytochrome. These findings suggest that MAC1 and PI3K are involved in upstream signaling cascades responsible for activating PHOX assembly and microglia in response to Aβ.
Paper: Microglial MAC1 receptor and PI3K are essential in mediating β-amyloid peptide-induced microglial activation and subsequent neurotoxicity. Dan Zhang, et al. J Neuroinflammation. 2011;8:3-3. PMC3027117, F7
Pathway figure: Beta-amyloid signals through microglial MAC1 receptor and PI3K to PHOX
